References for The General Bacterial Porin (GBP) Family (TC 1.B.1)
============================================================

Acharya, A., P.K. Behera, and U. Kleinekathöfer. (2024). Molecular Mechanism of Ciprofloxacin Translocation Through the Major Diffusion Channels of the ESKAPE Pathogens and. J Phys Chem B 128: 8376-8387.
Andersen, C., E. Maier, G. Kemmer, J. Blass, A.-K. Hilpert, R. Benz, and J. Reidl. (2003). Porin OmpP2 of Haemophilus influenzae shows specificity for nicotinamide-derived nucleotide substrates. J. Biol. Chem. 278: 24269-24276.
Andrade, I.d.a.S., J.L. Vianez-Júnior, C.L. Goulart, F. Homblé, J.M. Ruysschaert, W.M. Almeida von Krüger, P.M. Bisch, W. de Souza, R. Mohana-Borges, and M.C. Motta. (2011). Characterization of a porin channel in the endosymbiont of the trypanosomatid protozoan Crithidia deanei. Microbiology 157: 2818-2830.
Aunkham, A., A. Schulte, M. Winterhalter, and W. Suginta. (2014). Porin involvement in cephalosporin and carbapenem resistance of Burkholderia pseudomallei. PLoS One 9: e95918.
Aunkham, A., A. Schulte, W.C. Sim, W. Chumjan, and W. Suginta. (2020). Vibrio campbellii chitoporin: Thermostability study and implications for the development of therapeutic agents against Vibrio infections. Int J Biol Macromol. [Epub: Ahead of Print]
Aunkham, A., M. Zahn, A. Kesireddy, K.R. Pothula, A. Schulte, A. Baslé, U. Kleinekathöfer, W. Suginta, and B. van den Berg. (2018). Structural basis for chitin acquisition by marine Vibrio species. Nat Commun 9: 220.
Bajaj, H., Q.T. Tran, K.R. Mahendran, C. Nasrallah, J.P. Colletier, A. Davin-Regli, J.M. Bolla, J.M. Pagès, and M. Winterhalter. (2012). Antibiotic uptake through membrane channels: role of Providencia stuartii OmpPst1 porin in carbapenem resistance. Biochemistry 51: 10244-10249.
Bartsch, A., S. Llabrés, F. Pein, C. Kattner, M. Schön, M. Diehn, M. Tanabe, A. Munk, U. Zachariae, and C. Steinem. (2019). High-resolution experimental and computational electrophysiology reveals weak β-lactam binding events in the porin PorB. Sci Rep 9: 1264.
Belousov, M.V., A.O. Kosolapova, H. Fayoud, M.I. Sulatsky, A.I. Sulatskaya, M.N. Romanenko, A.G. Bobylev, K.S. Antonets, and A.A. Nizhnikov. (2023). OmpC and OmpF Outer Membrane Proteins of and Form Amyloids. Int J Mol Sci 24:.
Benz, R., R.P. Darveau, and R.E.W. Hancock. (1984). Outer-membrane protein PhoE from Escherichia coli forms anion-selective pores in lipid-bilayer membranes. Eur. J. Biochem. 140: 319-324.
Blasband, A.J. and C.A. Schnaitman. (1987). Regulation in Escherichia coli of the porin protein gene encoded by lambdoid bacteriophages. J. Bacteriol. 169: 2171-2176.
Boi, S., S. Puxeddu, I. Delogu, D. Farci, D. Piano, A. Manzin, M. Ceccarelli, F. Angius, M.A. Scorciapino, and S. Milenkovic. (2025). Seeking Correlation Among Porin Permeabilities and Minimum Inhibitory Concentrations Through Machine Learning: A Promising Route to the Essential Molecular Descriptors. Molecules 30:.
Bornet, C., N. Saint, L. Fetnaci, M. Dupont, A. Davin-Régli, C. Bollet, and J.M. Pagès. (2004). Omp35, a new Enterobacter aerogenes porin involved in selective susceptibility to cephalosporins. Antimicrob. Agents Chemother. 48: 2153-2158.
Brunen, M., H. Engelhardt, A. Schmid, and R. Benz. (1991). The major outer membrane protein of Acidovorax delafieldii is an anion-selective porin. J. Bacteriol. 173: 4182-4187.
Brunson, D.N., E. Maldosevic, A. Velez, E. Figgins, and T.N. Ellis. (2019). Porin loss in Klebsiella pneumoniae clinical isolates impacts production of virulence factors and survival within macrophages. Int. J. Med. Microbiol. 309: 213-224.
Calderón, I.L., E. Morales, N.J. Caro, C.A. Chahúan, B. Collao, F. Gil, J.M. Villarreal, F. Ipinza, G.C. Mora, and C.P. Saavedra. (2010). Response regulator ArcA of Salmonella enterica serovar Typhimurium downregulates expression of OmpD, a porin facilitating uptake of hydrogen peroxide. Res. Microbiol. 162: 214-222.
Cervera, J., A.G. Komarov, and V.M. Aguilella. (2008). Rectification properties and pH-dependent selectivity of meningococcal class 1 porin. Biophys. J. 94: 1194-1202.
Chang HK., Dennis JJ. and Zylstra GJ. (2009). Involvement of two transport systems and a specific porin in the uptake of phthalate by Burkholderia spp. J Bacteriol. 191(14):4671-3.
Chatfield, C.H., B.J. Mulhern, D.M. Burnside, and N.P. Cianciotto. (2011). Legionella pneumophila LbtU acts as a novel, TonB-independent receptor for the legiobactin siderophore. J. Bacteriol. 193: 1563-1575.
Chistyulin, D.K., O.D. Novikova, E.A. Zelepuga, V.A. Khomenko, G.N. Likhatskaya, O.Y. Portnyagina, and Y.N. Antonenko. (2019). An Abnormally High Closing Potential of the OMPF Porin Channel from Yersinia Ruckeri: The Role of Charged Residues and Intramolecular Bonds. Acta Naturae 11: 89-98.
Chumjan W., Winterhalter M., Schulte A., Benz R. and Suginta W. (2015). Chitoporin from the Marine Bacterium Vibrio harveyi: PROBING THE ESSENTIAL ROLES OF TRP136 AT THE SURFACE OF THE CONSTRICTION ZONE. J Biol Chem. 290(31):19184-96.
Chumjan, W., M. Winterhalter, and W. Suginta. (2019). Effects of H-bonds on sugar binding to chitoporin from Vibrio harveyi. Biochim. Biophys. Acta. Biomembr 1861: 610-618.
Cowan, S.W., T. Schirmer, G. Rummel, M. Steiert, R. Ghosh, R.A. Pauptit, J.N. Jansonius, and J.P. Rosenbusch. (1992). Crystal structures explain functional properties of two E. coli porins. Nature 358: 727-733.
Dam, S., J.M. Pagès, and M. Masi. (2017). Dual Regulation of the Small RNA MicC and the Quiescent Porin OmpN in Response to Antibiotic Stress in Escherichia coli. Antibiotics (Basel) 6:.
Dé, E., A. Baslé, M. Jaquinod, N. Saint, M. Malléa, G. Molle, and J.M. Pagès. (2001). A new mechanism of antibiotic resistance in Enterobacteriaceae induced by a structural modification of the major porin. Mol. Microbiol. 41: 189-198.
Delcour, A.H. (1997). Function and modulation of bacterial porins: insights from electrophysiology. FEMS Microbiol. Lett. 152: 115-123.
Dhar, V., S. Gandhi, S.C. Sakharwade, A. Chawla, and A. Mukhopadhaya. (2023). Vibrio cholerae Porin OmpU Activates Dendritic Cells via TLR2 and the NLRP3 Inflammasome. Infect. Immun. 91: e0033222.
Donoghue, A., M. Winterhalter, and T. Gutsmann. (2023). Influence of Membrane Asymmetry on OmpF Insertion, Orientation and Function. Membranes (Basel) 13:.
Duperthuy, M., A.E. Sjöström, D. Sabharwal, F. Damghani, B.E. Uhlin, and S.N. Wai. (2013). Role of the Vibrio cholerae matrix protein Bap1 in cross-resistance to antimicrobial peptides. PLoS Pathog 9: e1003620.
Duret, G. and A.H. Delcour. (2010). Size and dynamics of the Vibrio cholerae porins OmpU and OmpT probed by polymer exclusion. Biophys. J. 98: 1820-1829.
Easton, D.M., A. Smith, S.G. Gallego, A.R. Foxwell, A.W. Cripps, and J.M. Kyd. (2005). Characterization of a novel porin protein from Moraxella catarrhalis and identification of an immunodominant surface loop. J. Bacteriol. 187: 6528-6535.
Egger, L.A., H. Park, and M. Inouye. (1997). Signal transduction via the histidyl-aspartyl phosphorelay. Genes Cells 2: 167-184.
El-Khatib, M., C. Nasrallah, J. Lopes, Q.T. Tran, G. Tetreau, H. Basbous, D. Fenel, B. Gallet, M. Lethier, J.M. Bolla, J.M. Pagès, M. Vivaudou, M. Weik, M. Winterhalter, and J.P. Colletier. (2018). Porin self-association enables cell-to-cell contact in floating communities. Proc. Natl. Acad. Sci. USA 115: E2220-E2228.
Elazar, M., D. Halfon, I. Pechatnikov, and Y. Nitzan. (2007). Porin isolated from the outer membrane of Erwinia amylovora and its encoding gene. Curr. Microbiol. 54: 155-161.
Fàbrega, A., J.L. Rosner, R.G. Martin, M. Solé, and J. Vila. (2012). SoxS-dependent coregulation of ompN and ydbK in a multidrug-resistant Escherichia coli strain. FEMS Microbiol. Lett. 332: 61-67.
Fernández-Mora, M., J.L. Puente, and E. Calva. (2004). OmpR and LeuO positively regulate the Salmonella enterica serovar Typhi ompS2 porin gene. J. Bacteriol. 186: 2909-2920.
Forst, S., J. Waukau, G. Leisman, M. Exner, and R. Hancock. (1995). Functional and regulatory analysis of the OmpF-like porin, OpnP, of the symbiotic bacterium Xenorhabdus nematophilus. Mol. Microbiol. 18: 779-789.
Forst, S.A. and N. Tabatabai. (1997). Role of the histidine kinase, EnvZ, in the production of outer membrane proteins in the symbiotic-pathogenic bacterium Xenorhabdus nematophilus. Appl. Environ. Microbiol. 63: 962-968.
Fralick, J.A., D.L. Diedrich, and S. Casey-Wood. (1990). Isolation of an Lc-specific Escherichia coli bacteriophage. J. Bacteriol. 172: 1660-1662.
Ganguly B., Tewari K. and Singh R. (2015). Homology modeling, functional annotation and comparative genomics of outer membrane protein H of Pasteurella multocida. J Theor Biol. 386:18-24.
Gao, T., L. Ju, J. Yin, and H. Gao. (2015). Positive regulation of the Shewanella oneidensis OmpS38, a major porin facilitating anaerobic respiration, by Crp and Fur. Sci Rep 5: 14263.
Gao, Y., G. Widmalm, and W. Im. (2025). Dynamics and Interactions of OmpF Porin in an Asymmetric Bacterial Outer Membrane including LPS, ECA, and CPS. Biomacromolecules 26: 3711-3720.
García-Sureda, L., A. Doménech-Sánchez, M. Barbier, C. Juan, J. Gascó, and S. Albertí. (2011). OmpK26, a novel porin associated with carbapenem resistance in Klebsiella pneumoniae. Antimicrob. Agents Chemother. 55: 4742-4747.
Gensberg, K., A.W. Smith, F.S. Brinkman, and R.E. Hancock. (1999). Identification of oprG, a gene encoding a major outer membrane protein of Pseudomonas aeruginosa. J. Antimicrob. Chemother. 43: 607-608.
Ghale G., Lanctot AG., Kreissl HT., Jacob MH., Weingart H., Winterhalter M. and Nau WM. (2014). Chemosensing ensembles for monitoring biomembrane transport in real time. Angew Chem Int Ed Engl. 53(10):2762-5.
Golla, V.K., E. Sans-Serramitjana, K.R. Pothula, L. Benier, J.A. Bafna, M. Winterhalter, and U. Kleinekathöfer. (2019). Fosfomycin Permeation through the Outer Membrane Porin OmpF. Biophys. J. 116: 258-269.
Goulart, C.L., P.M. Bisch, W.M. von Krüger, and F. Homblé. (2015). VCA1008: An Anion-Selective Porin of Vibrio Cholerae. Biochim. Biophys. Acta. 1848: 680-687.
Grant, T.A., M. López-Pérez, J.M. Haro-Moreno, and S. Almagro-Moreno. (2023). Allelic diversity uncovers protein domains contributing to the emergence of antimicrobial resistance. PLoS Genet 19: e1010490.
Gromiha, M.M., and M. Suwa (2007). Current developments on β- barrel membrane proteins: sequence and structure analysis, discrimination and prediction. Curr. Protein Pept. Sci. 8: 580-599.
Gulati, A., R. Kumar, and A. Mukhopadhaya. (2019). Differential Recognition of OmpU by Toll-Like Receptors in Monocytes and Macrophages for the Induction of Proinflammatory Responses. Infect. Immun. 87:.
Gupta S., Prasad GV. and Mukhopadhaya A. (2015). Vibrio cholerae Porin OmpU Induces Caspase-independent Programmed Cell Death upon Translocation to the Host Cell Mitochondria. J Biol Chem. 290(52):31051-68.
Hadi-Alijanvand, H. and M. Rouhani. (2015). Journey of Poly-Nucleotides through OmpF Porin. J Phys Chem B 119: 6113-6128.
Hamzaoui, Z., A. Ocampo-Sosa, M.F. Martinez, S. Landolsi, S. Ferjani, E. Maamar, M. Saidani, A. Slim, L. Martinez-Martinez, and I.B. Boubaker. (2018). Role of association of OmpK35 and OmpK36 alteration and bla and/or bla in conferring carbapenem resistance among non-producing carbapenemase-Klebsiella pneumoniae. Int J Antimicrob Agents. [Epub: Ahead of Print]
Hermansen, S., D. Linke, and J.C. Leo. (2022). Transmembrane β-barrel proteins of bacteria: From structure to function. Adv Protein Chem Struct Biol 128: 113-161.
Housden, N.G., J.A. Wojdyla, J. Korczynska, I. Grishkovskaya, N. Kirkpatrick, A.M. Brzozowski, and C. Kleanthous. (2010). Directed epitope delivery across the Escherichia coli outer membrane through the porin OmpF. Proc. Natl. Acad. Sci. USA 107: 21412-21417.
Housden, N.G., J.T. Hopper, N. Lukoyanova, D. Rodriguez-Larrea, J.A. Wojdyla, A. Klein, R. Kaminska, H. Bayley, H.R. Saibil, C.V. Robinson, and C. Kleanthous. (2013). Intrinsically disordered protein threads through the bacterial outer-membrane porin OmpF. Science 340: 1570-1574.
Housden, N.G., P. Rassam, S. Lee, F. Samsudin, R. Kaminska, C. Sharp, J.D. Goult, M.L. Francis, S. Khalid, H. Bayley, and C. Kleanthous. (2018). Directional Porin Binding of Intrinsically Disordered Protein Sequences Promotes Colicin Epitope Display in the Bacterial Periplasm. Biochemistry 57: 4374-4381.
Hu, W.S., H.W. Chen, R.Y. Zhang, C.Y. Huang, and C.F. Shen. (2011). The expression levels of outer membrane proteins STM1530 and OmpD, which are influenced by the CpxAR and BaeSR two-component systems, play important roles in the ceftriaxone resistance of Salmonella enterica serovar Typhimurium. Antimicrob. Agents Chemother. 55: 3829-3837.
Jadhav, S.R., K.S. Rao, Y. Zheng, R.M. Garavito, and R.M. Worden. (2013). Voltage dependent closure of PorB class II porin from Neisseria meningitidis investigated using impedance spectroscopy in a tethered bilayer lipid membrane interface. J Colloid Interface Sci 390: 211-216.
Jasim, R., M.A. Baker, Y. Zhu, M. Han, E.K. Schneider-Futschik, M. Hussein, D. Hoyer, J. Li, and T. Velkov. (2018). A Comparative Study of Outer Membrane Proteome between Paired Colistin-Susceptible and Extremely Colistin-Resistant Klebsiella pneumoniae Strains. ACS Infect Dis. [Epub: Ahead of Print]
Jeanteur, D., J.H. Lakey, and F. Pattus. (1991). The bacterial porin superfamily: sequence alignment and structure prediction. Mol. Microbiol. 5: 2153-2164.
Jeanteur, D., J.H. Lakey, and F. Pattus. (1994). The porin superfamily: diversity and common features. In: Bacterial Cell Wall (J.M.Ghuysen and R. Hakenbeck, eds.). Elsevier, Amsterdam, pp. 363-380.
Jones, R.A., A.E. Jerse, and C.M. Tang. (2024). Gonococcal PorB: a multifaceted modulator of host immune responses. Trends Microbiol. 32: 355-364.
Kattner C., Zaucha J., Jaenecke F., Zachariae U. and Tanabe M. (2013). Identification of a cation transport pathway in Neisseria meningitidis PorB. Proteins. 81(5):830-40.
Kattner, C., S. Pfennig, P. Massari, and M. Tanabe. (2015). One-step purification and porin transport activity of the major outer membrane proteins P2 from Haemophilus influenzae, FomA from Fusobacterium nucleatum and PorB from Neisseria meningitidis. Appl Biochem Biotechnol 175: 2907-2915.
Kesireddy, A., K.R. Pothula, J. Lee, D.S. Patel, M. Pathania, B. van den Berg, W. Im, and U. Kleinekathöfer. (2019). Modeling of Specific Lipopolysaccharide Binding Sites on a Gram-Negative Porin. J Phys Chem B 123: 5700-5708.
Keyhani, N.O., X.B. Li, and S. Roseman. (2000). Chitin catabolism in the marine bacterium Vibrio furnissii. Identification and molecular cloning of a chitoporin. J. Biol. Chem. 275: 33068-33076.
Koebnik, R., K.P. Locher, and P. Van Gelder. (2000). Structure and function of bacterial outer membrane proteins: barrels in a nutshell. Mol. Microbiol. 37: 239-253.
Lee, S., N.G. Housden, S.A. Ionescu, M.H. Zimmer, R. Kaminska, C. Kleanthous, and H. Bayley. (2020). Transmembrane Epitope Delivery by Passive Protein Threading through the Pores of the OmpF Porin Trimer. J. Am. Chem. Soc. 142: 12157-12166.
Liko, I., M.T. Degiacomi, S. Lee, T.D. Newport, J. Gault, E. Reading, J.T.S. Hopper, N.G. Housden, P. White, M. Colledge, A. Sula, B.A. Wallace, C. Kleanthous, P.J. Stansfeld, H. Bayley, J.L.P. Benesch, T.M. Allison, and C.V. Robinson. (2018). Lipid binding attenuates channel closure of the outer membrane protein OmpF. Proc. Natl. Acad. Sci. USA 115: 6691-6696.
Lou, H., M. Chen, S.S. Black, S.R. Bushell, M. Ceccarelli, T. Mach, K. Beis, A.S. Low, V.A. Bamford, I.R. Booth, H. Bayley, and J.H. Naismith. (2011). Altered antibiotic transport in OmpC mutants isolated from a series of clinical strains of multi-drug resistant E. coli. PLoS One 6: e25825.
Lovelle, M., T. Mach, K.R. Mahendran, H. Weingart, M. Winterhalter, and P. Gameiro. (2011). Interaction of cephalosporins with outer membrane channels of Escherichia coli. Revealing binding by fluorescence quenching and ion conductance fluctuations. Phys Chem Chem Phys 13: 1521-1530.
Luo, X.-.W., P.-.L. Li, Y.-.J. Zhai, Y.-.S. Pan, G.-.Z. Hu, and D.-.D. He. (2024). Upregulation of outer membrane porin gene contributed to enhancement of azithromycin susceptibility in multidrug-resistant. Microbiol Spectr 12: e0391823.
Lv, T., F. Dai, Q. Zhuang, X. Zhao, Y. Shao, M. Guo, Z. Lv, C. Li, and W. Zhang. (2020). Outer membrane protein OmpU is related to iron balance in Vibrio alginolyticus. Microbiol Res 230: 126350.
Manoharan-Basil, S.S., Z. Gestels, S. Abdellati, E.A. Akomoneh, and C. Kenyon. (2023). Evidence of horizontal gene transfer within in 19 018 whole-genome spp. isolates: a global phylogenetic analysis. Microb Genom 9:.
Masi, M., M. Winterhalter, and J.M. Pagès. (2019). Outer Membrane Porins. Subcell Biochem 92: 79-123.
Massari, P., C.A. King, A.Y. Ho, and L.M. Wetzler. (2003). Neisserial PorB is translocated to the mitochondria of HeLa cells infected with Neisseria meningitidis and protects cells from apoptosis. Cell. Microbiol. 5: 99-109.
Mayse, L.A. and L. Movileanu. (2023). Gating of β-Barrel Protein Pores, Porins, and Channels: An Old Problem with New Facets. Int J Mol Sci 24:.
Milenkovic, S., J. Wang, S. Acosta-Gutierrez, M. Winterhalter, M. Ceccarelli, and I.V. Bodrenko. (2023). How the physical properties of bacterial porins match environmental conditions. Phys Chem Chem Phys 25: 12712-12722.
Nikaido, H. (1992). Porins and specific channels of bacterial outer membranes. Mol. Microbiol. 6: 435-442.
Novović, K., S. Mihajlović, M. Dinić, M. Malešević, M. Miljković, M. Kojić, and B. Jovčić. (2018). Acinetobacter spp. porin Omp33-36: Classification and transcriptional response to carbapenems and host cells. PLoS One 13: e0201608.
Pagel, M., V. Simonet, J. Li, M. Lallemand, B. Lauman, and A.H. Delcour. (2007). Phenotypic Characterization of Pore Mutants of the Vibrio cholerae Porin OmpU. J. Bacteriol. 189(23): 8593-8600.
Pal, A., L. Dhara, and A. Tripathi. (2019). Contribution of upregulation & OmpC/Ompk36 loss over the presence of towards carbapenem resistance development among pathogenic spp. Indian J Med Res 149: 528-538.
Park, H.J., S.W. Lee, and S.W. Han. (2014). Proteomic and functional analyses of a novel porin-like protein in Xanthomonas oryzae pv. oryzae. J Microbiol 52: 1030-1035.
Patel, D.S., S. Re, E.L. Wu, Y. Qi, P.E. Klebba, G. Widmalm, M.S. Yeom, Y. Sugita, and W. Im. (2016). Dynamics and Interactions of OmpF and LPS: Influence on Pore Accessibility and Ion Permeability. Biophys. J. 110: 930-938.
Pathania, M., S. Acosta-Gutierrez, S.P. Bhamidimarri, A. Baslé, M. Winterhalter, M. Ceccarelli, and B. van den Berg. (2018). Unusual Constriction Zones in the Major Porins OmpU and OmpT from Vibrio cholerae. Structure 26: 708-721.e4.
Pavez, M., C. Vieira, M.R. de Araujo, A. Cerda, L.M. de Almeida, N. Lincopan, and E.M. Mamizuka. (2016). Molecular mechanisms of membrane impermeability in clinical isolates of Enterobacteriaceae exposed to imipenem selective pressure. Int J Antimicrob Agents. [Epub: Ahead of Print]
Perini, D.A., A. Alcaraz, and M. Queralt-Martín. (2019). Lipid Headgroup Charge and Acyl Chain Composition Modulate Closure of Bacterial β-Barrel Channels. Int J Mol Sci 20:.
Peterson, J.H., L. Yang, J.C. Gumbart, and H.D. Bernstein. (2025). Conserved lipid-facing basic residues promote the insertion of the porin OmpC into the outer membrane. mBio 16: e0331924.
Prajapati, J.D., C.J.F. Solano, M. Winterhalter, and U. Kleinekathöfer. (2018). Enrofloxacin Permeation Pathways across the Porin OmpC. J Phys Chem B 122: 1417-1426.
Prilipov, A., P.S. Phale, R. Koebnik, C. Widmer, and J.P. Rosenbusch. (1998). Identification and characterization of two quiescent porin genes, nmpC and ompN, in Escherichia coli BE. J. Bacteriol. 180: 3388-3392.
Rassam, P., K.R. Long, R. Kaminska, D.J. Williams, G. Papadakos, C.G. Baumann, and C. Kleanthous. (2018). Intermembrane crosstalk drives inner-membrane protein organization in Escherichia coli. Nat Commun 9: 1082.
Reddy, B.L. and M.H. Saier, Jr. (2016). Properties and Phylogeny of 76 Families of Bacterial and Eukaryotic Organellar Outer Membrane Pore-Forming Proteins. PLoS One 11: e0152733.
Rodríguez-Morales, O., M. Fernández-Mora, I. Hernández-Lucas, A. Vázquez, J.L. Puente, and E. Calva. (2006). Salmonella enterica serovar Typhimurium ompS1 and ompS2 mutants are attenuated for virulence in mice. Infect. Immun. 74: 1398-1402.
Rumbo, C., M. Tomás, E. Fernández Moreira, N.C. Soares, M. Carvajal, E. Santillana, A. Beceiro, A. Romero, and G. Bou. (2014). The Acinetobacter baumannii Omp33-36 porin is a virulence factor that induces apoptosis and modulates autophagy in human cells. Infect. Immun. 82: 4666-4680.
Sajeev-Sheeja, A., E. Smorodina, and S. Zhang. (2023). Structural bioinformatics studies of bacterial outer membrane β-barrel transporters and their AlphaFold2 predicted water-soluble QTY variants. PLoS One 18: e0290360.
Santiviago, C.A., J.A. Fuentes, S.M. Bueno, A.N. Trombert, A.A. Hildago, L.T. Socias, P. Youderian, and G.C. Mora. (2002). The Salmonella enterica sv. Typhimurium smvA, yddG and ompD (porin) genes are required for the efficient efflux of methyl viologen. Mol. Microbiol. 46: 687-698.
Schulz, G.E. (1996). Porins: general to specific, native to engineered passive pores. Curr. Opin. Struc. Biol. 6: 485-490.
Simonet, V.C., A. Baslé, K.E. Klose, and A.H. Delcour. (2003). The Vibrio cholerae porins OmpU and OmpT have distinct channel properties. J. Biol. Chem. 278: 17539-17545.
Smani, Y., J. Dominguez-Herrera, and J. Pachón. (2013). Association of the outer membrane protein Omp33 with fitness and virulence of Acinetobacter baumannii. J Infect Dis 208: 1561-1570.
Solov''eva, T.F., N.M. Tischenko, V.A. Khomenko, O.Y. Portnyagina, N.Y. Kim, G.N. Likhatskaya, O.D. Novikova, and M.P. Isaeva. (2014). Study of effect of substitution of the penultimate amino acid residue on expression, structure, and functional properties of Yersinia pseudotuberculosis OmpY porin. Biochemistry (Mosc) 79: 694-705.
Solov'eva, T., G. Likhatskaya, V. Khomenko, K. Guzev, N. Kim, E. Bystritskaya, O. Novikova, A. Stenkova, A. Rakin, and M. Isaeva. (2017). The impact of length variations in the L2 loop on the structure and thermal stability of non-specific porins: The case of OmpCs from the Yersinia pseudotuberculosis complex. Biochim. Biophys. Acta. 1860: 515-525. [Epub: Ahead of Print]
Solov'eva, T.F., G.N. Likhatskaya, V.A. Khomenko, A.M. Stenkova, N.Y. Kim, O.Y. Portnyagina, O.D. Novikova, E.V. Trifonov, E.A. Nurminski, and M.P. Isaeva. (2011). A novel OmpY porin from Yersinia pseudotuberculosis: structure, channel-forming activity and trimer thermal stability. J Biomol Struct Dyn 28: 517-533.
Song, J., C.A. Minetti, M.S. Blake, and M. Colombini. (1998). Successful recovery of the normal electrophysiological properties of PorB (class 3) porin from Neisseria meningitidis after expression in Escherichia coli and renaturation. Biochim. Biophys. Acta. 1370: 289-298.
Song, W., H. Bajaj, C. Nasrallah, H. Jiang, M. Winterhalter, J.P. Colletier, and Y. Xu. (2015). Understanding Voltage Gating of Providencia stuartii Porins at Atomic Level. PLoS Comput Biol 11: e1004255.
Srinivasan, V.B., M. Venkataramaiah, A. Mondal, V. Vaidyanathan, T. Govil, and G. Rajamohan. (2012). Functional characterization of a novel outer membrane porin KpnO, regulated by PhoBR two-component system in Klebsiella pneumoniae NTUH-K2044. PLoS One 7: e41505.
Stein, C., O. Makarewicz, J.A. Bohnert, Y. Pfeifer, M. Kesselmeier, S. Hagel, and M.W. Pletz. (2015). Three Dimensional Checkerboard Synergy Analysis of Colistin, Meropenem, Tigecycline against Multidrug-Resistant Clinical Klebsiella pneumonia Isolates. PLoS One 10: e0126479.
Suginta, W., K.R. Mahendran, W. Chumjan, E. Hajjar, A. Schulte, M. Winterhalter, and H. Weingart. (2011). Molecular analysis of antimicrobial agent translocation through the membrane porin BpsOmp38 from an ultraresistant Burkholderia pseudomallei strain. Biochim. Biophys. Acta. 1808: 1552-1559.
Suginta, W., S. Sanram, A. Aunkham, M. Winterhalter, and A. Schulte. (2021). The C2 entity of chitosugars is crucial in molecular selectivity of the Vibrio campbellii chitoporin. J. Biol. Chem. 101350. [Epub: Ahead of Print]
Tanabe, M., C.M. Nimigean, and T.M. Iverson. (2010). Structural basis for solute transport, nucleotide regulation, and immunological recognition of Neisseria meningitidis PorB. Proc. Natl. Acad. Sci. USA 107: 6811-6816.
Tang, X., H. Wang, F. Liu, X. Sheng, J. Xing, and W. Zhan. (2019). Recombinant outer membrane protein T (OmpT) of Vibrio ichthyoenteri, a potential vaccine candidate for flounder (Paralichthys olivaceus). Microb. Pathog. 126: 185-192.
Tran, Q.T., K.R. Mahendran, E. Hajjar, M. Ceccarelli, A. Davin-Regli, M. Winterhalter, H. Weingart, and J.M. Pagès. (2010). Implication of porins in β-lactam resistance of Providencia stuartii. J. Biol. Chem. 285: 32273-32281.
Tsugawa, H., A. Ogawa, S. Takehara, M. Kimura, and Y. Okawa. (2008). Primary structure and function of a cytotoxic outer-membrane protein (ComP) of Plesiomonas shigelloides . FEMS Microbiol. Lett. 281: 10-16.
Utsunomia, C., C. Hori, K. Matsumoto, and S. Taguchi. (2017). Investigation of the Escherichia coli membrane transporters involved in the secretion of d-lactate-based oligomers by loss-of-function screening. J Biosci Bioeng 124: 635-640.
Vergalli, J., I.V. Bodrenko, M. Masi, L. Moynié, S. Acosta-Gutiérrez, J.H. Naismith, A. Davin-Regli, M. Ceccarelli, B. van den Berg, M. Winterhalter, and J.M. Pagès. (2019). Porins and small-molecule translocation across the outer membrane of Gram-negative bacteria. Nat. Rev. Microbiol. [Epub: Ahead of Print]
Vostrikova, O.P., M.P. Isaeva, G.N. Likhatskaya, O.D. Novikova, N.Y. Kim, V.A. Khomenko, and T.F. Solov'eva. (2013). OmpC-like porin from outer membrane of Yersinia enterocolitica: molecular structure and functional activity. Biochemistry (Mosc) 78: 496-504.
Wang, J., N. Fertig, and Y.L. Ying. (2019). Real-time monitoring β-lactam/β-lactamase inhibitor (BL/BLI) mixture towards the bacteria porin pathway at single molecule level. Anal Bioanal Chem 411: 4831-4837.
Wang, S.Y., J. Lauritz, J. Jass, and D.L. Milton. (2003). Role for the major outer-membrane protein from Vibrio anguillarum in bile resistance and biofilm formation. Microbiology 149: 1061-1071.
Ward, M.J., P.R. Lambden, and J.E. Heckels. (1992). Sequence analysis and relationships between meningococcal class 3 serotype proteins and porins from pathogenic and non-pathogenic Neisserial species. FEMS Microbiol. Lett. 73: 283-289.
Wassef M., Abdelhaleim M., AbdulRahman E. and Ghaith D. (2015). The Role of OmpK35, OmpK36 Porins, and Production of beta-Lactamases on Imipenem Susceptibility in Klebsiella pneumoniae Clinical Isolates, Cairo, Egypt. Microb Drug Resist. 21(6):577-80.
Whiting, G., C. Vipond, A. Facchetti, H. Chan, and J.X. Wheeler. (2019). Measurement of surface protein antigens, PorA and PorB, in Bexsero vaccine using quantitative mass spectrometry. Vaccine. [Epub: Ahead of Print]
Wise, M.G., E. Horvath, K. Young, D.F. Sahm, and K.M. Kazmierczak. (2018). Global survey of Klebsiella pneumoniae major porins from ertapenem non-susceptible isolates lacking carbapenemases. J. Med. Microbiol. 67: 289-295.
Yadav, S.K., J.K. Meena, M. Sharma, and A. Dixit. (2016). Recombinant outer membrane protein C of Aeromonas hydrophila elicits mixed immune response and generates agglutinating antibodies. Immunol Res 64: 1087-1099.
Yamamoto-Tamura, K., I. Kawagishi, N. Ogawa, and T. Fujii. (2015). A putative porin gene of Burkholderia sp. NK8 involved in chemotaxis toward β-ketoadipate. Biosci. Biotechnol. Biochem. 79: 926-936.
Ye, Y., L. Xu, Y. Han, Z. Chen, C. Liu, and L. Ming. (2018). Mechanism for carbapenem resistance of clinical Enterobacteriaceae isolates. Exp Ther Med 15: 1143-1149.
Zachariae, U., T. Klühspies, S. De, H. Engelhardt, and K. Zeth. (2006). High resolution crystal structures and molecular dynamics studies reveal substrate binding in the porin Omp32. J. Biol. Chem. 281: 7413-7420.
Zwama, M., A. Yamaguchi, and K. Nishino. (2019). Phylogenetic and functional characterisation of the multidrug efflux pump AcrB. Commun Biol 2: 340.